Dual regulation of AKI progression by autophagy-modulating ncRNAs
Non-coding RNAs regulate autophagy in kidney disease: friend or foe?. Yankun Li, et al. Autophagy. 2025 Sep 15;21(12). PMC12758291, F4

Dual regulation of AKI progression by autophagy-modulating ncRNAs. ncRNAs demonstrate complex, context-dependent regulation of autophagy in AKI, exhibiting both protective and detrimental effects through distinct mechanisms. On one hand, several ncRNAs exacerbate AKI by suppressing autophagy: (1) miRNAs (MIR20A-5p, MIR21, MIR30E-5p, and MIR34A) directly target the genes encoding core autophagy components including ATG16L1, RAB11A, BECN1, and ATG4B, respectively; (2) lncRNAs SNHG14 and EGOT regulate autophagy through ceRNA and RNA-binding protein mechanisms, with SNHG14 sponging MIR495-3p to maintain HIPK1 expression and EGOT binding ELAVL1/HuR to destabilize ATG7 and ATG16L1 mRNAs; and (3) circZNF609-encoded proteins inhibit autophagy via AKT3-MTORC1 signaling. Paradoxically, other ncRNAs (MIR1-3p, MIR526B, and MIR92A) appear protective by similarly inhibiting autophagy through targeting ATG13, ATG7, and MEK4, respectively, suggesting differential outcomes depending on cellular context. Conversely, certain ncRNAs promote AKI progression through autophagy activation, including lncRNAs NKILA, MEG3, and TUG1 which function via MIR140-5p-CLDN2, MIR145-5p-RTKN, and MIR29A-PTEN axis, respectively. Meanwhile, other studies reveal protective roles of autophagy-inducing ncRNAs: (1) human umbilical cord mesenchymal stem cells (hUC-MSCs)-derived MIR145 suppresses the PI3K-AKT-MTORC1 pathway in tubular epithelial cells (TECs); (2) hypoxia/reoxygenation (H/R)-treated TECs-derived exosomes downregulate TRAF6 in recipient normoxic cells; (3) MIR506-3p directly targets PIK3CA to inhibit PI3K-AKT-MTORC1 signaling; and (4) lncRNA HCG18 functions as a ceRNA for MIR16-5p, thereby upregulating BCL2 and promoting autophagy. These findings collectively highlight the intricate, cell-type specific regulation of autophagy by ncRNAs in AKI pathogenesis (created with BioRender.com)

Automatic matches of the figure's words to Homo sapiens gene names (unchecked): ATG16L1, AAA3, MIR21, RAB11A, BECN1, MIR34A, SNHG14, EGOT, ATG4B, CLDN2, NKILA, RTKN, MEG3, MIR29A, PTEN, TUG1, MIR145, HIPK1, ELAVL1, ATG7, ATG13, MIR526B, TRAF6, BCL2, HCG18
